# LIMK1
Type: protein
Organism: Homo sapiens
Identifier: P53667
Protein name: LIM domain kinase 1

Curated causal relations that act on it:
- AURKA (Aurora kinase A) up-regulates the activity of LIMK1 by phosphorylation at Ser307 (DRSPGAGsLGSPASQ).
  Evidence (PMID 25090971; Homo sapiens): Because Aur-A phosphorylates and activates LIMK1 , we examined the activation status of LIMK1 during mitosis in cells treated with MLN8237. Because Aur-A phosphorylates and activates LIMK1 [ xref ], we examined the activation status of LIMK1 during mitosis in cells treated with MLN8237.
  Evidence (PMID 22214762; in vitro): Here, we report a novel functional cooperativity between Aur-A and LIMK1 through mutual phosphorylation. LIMK1 is recruited to the centrosomes during early prophase and then to the spindle poles, where it colocalizes with Aur-A. Aur-A physically associates with LIMK1 and activates it through phosphorylation, which is important for its centrosomal and spindle pole localization. Aur-A also acts as a substrate of LIMK1, and the function of LIMK1 is important for its specific localization and regulation of spindle morphology.
- CAMK4 (Calcium/calmodulin-dependent protein kinase type IV) up-regulates the activity of LIMK1 by phosphorylation at Thr508 (PDRKKRYtVVGNPYW).
  Evidence (PMID 19696021; Homo sapiens): An active form of CaMKIV but not CaMKI enhanced Thr 508 phosphorylation of LIMK1 and increased the kinase activity of LIMK1. Taken together, our results suggest that LIMK1 mediated cofilin phosphorylation is critical for ionomycin induced neurite outgrowth and that CaMKIV mediates ionomycin induced LIMK1 activation.
- CDC42BPA (Serine/threonine-protein kinase MRCK alpha) up-regulates the activity of LIMK1 by phosphorylation at Thr508 (PDRKKRYtVVGNPYW).
  Evidence (PMID 11340065; HeLa cell): Activation of LIM kinases by myotonic dystrophy kinase-related Cdc42-binding kinase alpha. \ In vitro, MRCKalpha phosphorylated the protein kinase domain of LIM kinases, and the site in LIMK2 phosphorylated by MRCKalpha proved to be threonine 505 within the activation segment.
- MAPKAPK2 (MAP kinase-activated protein kinase 2) up-regulates LIMK1 by phosphorylation at Ser323 (KDLGRSEsLRVVCRP).
  Evidence (PMID 16456544; Homo sapiens): Mk2 activated limk1 by phosphorylation at ser-323.
- PAK1 (Serine/threonine-protein kinase PAK 1) up-regulates the activity of LIMK1 by phosphorylation at Thr508 (PDRKKRYtVVGNPYW).
  Evidence (PMID 10559936; Homo sapiens): Activation of lim-kinase by pak1 couplesp21-activated kinase (pak1) phosphorylates lim-kinase at threonine residue 508 within lim-kinase's activation loop
- PAK6 (Serine/threonine-protein kinase PAK 6) up-regulates the activity of LIMK1 by phosphorylation at Thr508 (PDRKKRYtVVGNPYW).
  Evidence (PMID 25714010; Homo sapiens): PAK6 bound to LIMK1 and activated it via phosphorylation at Thr-508. These data indicated that PAK6 directly phosphorylated LIMK1 at Thr-508.
- ROCK1 (Rho-associated protein kinase 1) up-regulates the activity of LIMK1 by phosphorylation at Thr508 (PDRKKRYtVVGNPYW).
  Evidence (PMID 10652353; Homo sapiens): Rho-associated kinase rock activates lim-kinase 1 by phosphorylation at threonine 508 within the activation loop.
- dabrafenib (chemical) down-regulates the activity of LIMK1 by chemical inhibition.
  Evidence (PMID 24720932; in vitro): Dabrafenib is known to inhibit V600E, V600K and V600D BRAF enzymes with in vitro IC50 values of 0.65, 0.5 and 1.84 nM, respectively. Dabrafenib can inhibit wild-type BRAF and CRAF kinases with IC50 values of 3.2 and 5.0 nM. Other kinases (SIK1, NEK111 and LIMK1) can be inhibited by dabrafenib when administered in high concentrations
- PTPRG (Receptor-type tyrosine-protein phosphatase gamma) down-regulates the activity of LIMK1 by dephosphorylation at Tyr507 (KPDRKKRyTVVGNPY).
  Evidence (PMID 25624455; in vitro): PTPRG activation by the P1-WD peptide affected the tyrosine phosphorylation of several signaling molecules. Data analysis identified 31 molecules whose phosphorylation was modified in a statistically significant manner (Table I). inhibition of ABL1, BMX, BTK, DAB1, ITGB1, JAK2, KDR, KIT, LIMK1, MET, PDGFRB, SHC1, and VCL correlates with tyrosine dephosphorylation. In contrast, SRC inhibition correlates with hyperphosphorylation of the inhibitory Tyr530 residue and with dephosphorylation of the activatory Tyr419. Moreover, CDK2 and CTTN inhibition correlates with a hyperphosphorylation of the inhibitory Tyr15 and Tyr470, respectively. In contrast, a subgroup of 13 proteins, including BLNK, DOK2, ERBB2, GRIN2B, INSR, PDGFRA, PRKCD, PXN, STAT1, STAT2, STAT3, STAT5A, and ZAP70, appears to be activated by PTPRG activity.
- SSH1 (Protein phosphatase Slingshot homolog 1) down-regulates the activity of LIMK1 by dephosphorylation.
  Evidence (PMID 23153585; Homo sapiens): In addition to its cofilin–phosphatase activity, SSH1 can also dephosphorylate LIMK1 and LIMK2, although LIMK1 is a better substrate than LIMK2 [63] . SSH1 suppresses the kinase activity of LIMK1 toward cofilin by dephosphorylation at Thr 508 in the kinase catalytic domain and other autophosphorylated residues [63].
- RNF6 (E3 ubiquitin-protein ligase RNF6) destabilizes LIMK1 by polyubiquitination.
  Evidence (PMID 16204183; Homo sapiens, HEK-293 cell): Consistent with a role in axonal growth, we found that Rnf6 binds to, polyubiquitinates, and targets LIMK1 for proteasomal degradation in growth cones of primary hippocampal neurons.